# st3gal5, ST3 beta-galactoside alpha-2,3-sialyltransferase 5 (Danio rerio)

Lipid-related gene in the LIPID MAPS Proteome Database (LMP011713). Gene ID 394230. UniProt A0JMC3.

Synonyms: st3Gal-V; wu:fc08a12
GO function: sialyltransferase activity (IEA)
GO process: protein glycosylation (IEA)
GO component: integral component of Golgi membrane (IEA)
Domains: Glycosyl transferase, family 29; Sialyltransferase